LPS lipid A biosynthesis in Shouchella clausii (strain KSM-K16) (Alkalihalobacillus clausii)

Class: Bacterial outer membrane biogenesis

Member: Bifunctional protein GlmU, gene glmU (ABC0078), UniProt Q5WAD9, EC 2.7.7.23, 2.3.1.157
  alpha-D-glucosamine 1-phosphate + acetyl-CoA = N-acetyl-alpha-D-glucosamine 1-phosphate + CoA + H(+) [RHEA:13725]
  N-acetyl-alpha-D-glucosamine 1-phosphate + UTP + H(+) = UDP-N-acetyl-alpha-D-glucosamine + diphosphate [RHEA:13509]
  Cofactors: Mg(2+)
  Location: Cytoplasm
  Evidence for the pathway: by sequence model
